Pathway: L-leucine degradation
Organism: Mycobacterium tuberculosis (strain CDC 1551 / Oshkosh)

Class: Amino-acid degradation

Member: Biotin-dependent 3-methylcrotonyl-coenzyme A carboxylase alpha1 subunit, gene accA1 (MT2576), UniProt P9WPQ2, EC 6.3.4.14
  N(6)-biotinyl-L-lysyl-[protein] + hydrogencarbonate + ATP => N(6)-carboxybiotinyl-L-lysyl-[protein] + ADP + phosphate + H(+) [RHEA:13501]
  Cofactors: Mg(2+), Mn(2+), biotin
  Evidence for the pathway: by similarity
